Transcription factor: BNIP3 (BCL2 interacting protein 3)
Species: Homo sapiens
Database: OmniPath curated transcription factor targets

Targets, with the resources that list them (1):
- SETD2 (SET domain containing 2, histone lysine methyltransferase): KEGG
